A KEGG ortholog group

## Pathways
Biosynthesis of vancomycin group antibiotics (map01055)

## Functional classification
KEGG Orthology (KO) > Brite Hierarchies > Protein families: metabolism > Polyketide biosynthesis proteins
Polyketide biosynthesis proteins > Nonribosomal peptide synthetase (NRPS) > Linear NRPS > Vancomycin synthetase

Name of this ortholog: nonribosomal peptide synthetase CepB
KEGG ortholog K16429
Symbol: cepB

## References
Xu L et al. Complete genome sequence and comparative genomic analyses of the vancomycin-producing Amycolatopsis orientalis. BMC Genomics 15:363 (2014) doi:10.1186/1471-2164-15-363
